Next-generation mTOR inhibitors in clinical oncology: how pathway complexity informs therapeutic strategy
Next-generation mTOR inhibitors in clinical oncology: how pathway complexity informs therapeutic strategy. Seth A. Wander, et al. J Clin Invest. 2011 Apr 1;121(4):1231-1241. PMC3069769, F1

mTOR-based targeting strategies are presented in the context of the PI3K/mTOR signaling network. Pathways activating mTOR via RTKs and PI3K are shown together with effectors regulating protein and lipid biosynthesis and cell cycle. mTORC1 and mTORC2 modulate cell cycle via effects on Cdk inhibitors p21 and p27, cyclin D1, and cyclin E; SREBPs and ACL regulate lipid biosynthesis downstream of AKT; mTORC1 phosphorylates 4EBP1 and S6K1 to activate critical drivers of global protein translation. Also represented are important feedback pathways whereby mTORC1 reduces signaling through PI3K and mTORC2: S6K1 phosphorylates IRS1, promoting its proteolysis; S6K1 phosphorylates Rictor to inhibit mTORC2-dependent AKT activation. The TSC1/2 complex serves as a relay center for tumor microenvironmental queues. Oncogenic PI3K/PDK1 and Ras/MAPK signaling cooperate to reduce TSC1/2 activity. Hypoxia (via HIF1α), DNA damage (via p53), and nutrient deprivation (via LKB1) all activate TSC1/2 to restrain mTORC1 and biosynthetic processes in normal tissue. These pathways are often inactivated during tumorigenesis. Rapalogs are mTORC1-specific inhibitors. TOR-KIs more potently inhibit both mTOR complexes. Dual PI3K/TOR-KIs additionally block upstream signaling via PI3K. Green circles represent stimulatory phosphorylations; red circles, inhibitory phosphorylations.

Automatic matches of the figure's words to Homo sapiens gene names (unchecked): PDK1, SGK1, IRS1, DEPTOR, PTEN, MAPK1, MAPK3, TSC2, TSC1, RHEB, EIF4E
